Cbr1 (MGI:MGI:88284)
Organism: Mus musculus
Type: Gene Ontology causal activity model

Annotated activities:
- Cbr1 has carbonyl reductase (NADPH) activity [PMID 8661038]